Organism: Pseudomonas aeruginosa (strain ATCC 15692 / DSM 22644 / CIP 104116 / JCM 14847 / LMG 12228 / 1C / PRS 101 / PAO1)

Member: Beta-ketodecanoyl-[acyl-carrier-protein] synthase, gene PA3286, UniProt Q9HYV7, EC 2.3.1.207
  octanoyl-CoA + malonyl-[ACP] + H(+) = 3-oxodecanoyl-[ACP] + CO2 + CoA [RHEA:42264] PMID:22753057
  Evidence for the pathway: experimental (PMID:22753057)
Member: Biotin carboxyl carrier protein of acetyl-CoA carboxylase, gene accB (PA4847), UniProt P37799
  Function: This protein is a component of the acetyl coenzyme A carboxylase complex; first, biotin carboxylase catalyzes the carboxylation of the carrier protein and then the transcarboxylase transfers the carboxyl group to form malonyl-CoA.
Member: Acyl carrier protein 1, gene acpP1 (PA2966), UniProt O54439
  Location: Cytoplasm
  Function: Carrier of the growing fatty acid chain in fatty acid biosynthesis.
  Evidence for the pathway: by sequence model
Member: Acyl carrier protein 2, gene acpP2 (PA1869), UniProt O52658
  Location: Cytoplasm
  Function: Carrier of the growing fatty acid chain in fatty acid biosynthesis.
  Evidence for the pathway: by sequence model
Member: 3-hydroxydecanoyl-[acyl-carrier-protein] dehydratase, gene fabA (PA1610), UniProt O33877, EC 4.2.1.59, 5.3.3.14
  a (3R)-hydroxyacyl-[ACP] = a (2E)-enoyl-[ACP] + H2O [RHEA:13097]
  (3R)-hydroxydecanoyl-[ACP] = (2E)-decenoyl-[ACP] + H2O [RHEA:41860]
  (2E)-decenoyl-[ACP] = (3Z)-decenoyl-[ACP] [RHEA:23568]
  Location: Cytoplasm
  Function: Necessary for the introduction of cis unsaturation into fatty acids. Catalyzes the dehydration of (3R)-3-hydroxydecanoyl-ACP to E-(2)-decenoyl-ACP and then its isomerization to Z-(3)-decenoyl-ACP. Can catalyze the dehydratase reaction for beta-hydroxyacyl-ACPs with saturated chain lengths up to 16:0, being most active on intermediate chain length (By similarity).
Member: 3-oxoacyl-[acyl-carrier-protein] reductase FabG, gene fabG (PA2967), UniProt O54438, EC 1.1.1.100
  a (3R)-hydroxyacyl-[ACP] + NADP(+) = a 3-oxoacyl-[ACP] + NADPH + H(+) [RHEA:17397]
Member: Beta-ketoacyl-[acyl-carrier-protein] synthase III, gene fabH (PA3333), UniProt Q9HYR2, EC 2.3.1.180
  malonyl-[ACP] + acetyl-CoA + H(+) = 3-oxobutanoyl-[ACP] + CO2 + CoA [RHEA:12080]
  Location: Cytoplasm
  Function: Catalyzes the condensation reaction of fatty acid synthesis by the addition to an acyl acceptor of two carbons from malonyl-ACP. Catalyzes the first condensation reaction which initiates fatty acid synthesis and may therefore play a role in governing the total rate of fatty acid production. Possesses both acetoacetyl-ACP synthase and acetyl transacylase activities. Its substrate specificity determines the biosynthesis of branched-chain and/or straight-chain of fatty acids.
  Evidence for the pathway: by sequence model
Member: Enoyl-[acyl-carrier-protein] reductase [NADH] FabI, gene fabI (PA1806), UniProt Q9ZFE4, EC 1.3.1.9
  a 2,3-saturated acyl-[ACP] + NAD(+) = a (2E)-enoyl-[ACP] + NADH + H(+) [RHEA:10240]
  Function: Catalyzes the reduction of a carbon-carbon double bond in an enoyl moiety that is covalently linked to an acyl carrier protein (ACP). Involved in the elongation cycle of fatty acid which are used in the lipid metabolism (By similarity).
Member: Enoyl-[acyl-carrier-protein] reductase [NADH], gene fabV (PA2950), UniProt Q9HZP8, EC 1.3.1.9, 1.3.1.44
  a 2,3-saturated acyl-[ACP] + NAD(+) = a (2E)-enoyl-[ACP] + NADH + H(+) [RHEA:10240] PMID:19933806
  a 2,3-saturated acyl-CoA + NAD(+) = a (2E)-enoyl-CoA + NADH + H(+) [RHEA:18177] PMID:19933806
  Regulation: Not sensitive to tricolsan.
  Evidence for the pathway: curator inference (PMID:19933806)
Member: Beta-ketoacyl-[acyl-carrier-protein] synthase FabY, gene fabY (PA5174), UniProt Q9HU15, EC 2.3.1.180
  malonyl-[ACP] + acetyl-CoA + H(+) = 3-oxobutanoyl-[ACP] + CO2 + CoA [RHEA:12080] PMID:22753059
  Evidence for the pathway: curator inference (PMID:22753059)

Pathway: fatty acid biosynthesis (lipid metabolism) in Pseudomonas aeruginosa (strain ATCC 15692 / DSM 22644 / CIP 104116 / JCM 14847 / LMG 12228 / 1C / PRS 101 / PAO1).
